Canonical pathway overlay analysis of differentially expressed proteins identified by quantitative proteomics in HIV-infected macrophages
Cannabinoid Receptor Type 2 Agonist JWH-133 Stimulates Antiviral Factors and Decreases Proviral, Inflammatory, and Neurotoxic Proteins in HIV-Infected Macrophage Secretome. Lester J. Rosario-Rodríguez, et al. Int J Mol Sci. 2025 Nov;26(21). PMC12608856, F3

Canonical pathway overlay analysis of differentially expressed proteins identified by quantitative proteomics in HIV-infected macrophages. Canonical pathway maps were generated using Ingenuity Pathway Analysis (IPA; QIAGEN Inc., Redwood City, CA, USA). (A) Comparison of HIV+MDM-vehicle vs. control. (B) Comparison of HIV+MDM- JWH-133 vs. HIV+MDM-vehicle macrophages. Networks highlight molecular interactions and biological pathways affected by HIV infection and CB2R agonist treatment, including NF-κB inhibitor epsilon (NFKBIE) signaling, GABAergic and glutamatergic receptor signaling, class I MHC-mediated antigen processing and presentation, and the neurotransmitter release cycle. Box plots next to each node display the log2 fold change (FC) values for individual proteins, with p-values shown below the symbols for significant results. The black bars labeled “1” or “2” within the fold change boxes denote the dataset used for the overlay, corresponding to Dataset 1 (HIV+MDM-vehicle vs. control) and Dataset 2 (HIV+MDM JWH-133 vs. HIV+MDM-vehicle), respectively. Orange and red nodes indicate upregulated proteins or pathways, while green and blue nodes represent downregulation relative to the comparison group

Candidate Homo sapiens genes, from OCR of the figure and alias matching: NFKBIE, HRNR, RUVBL1, DYSF, ERAP2, SKAP2, SLC38A2, MYADM, GMPPA
